One subsystem of iECH74115_1262, a genome-scale metabolic model of Escherichia coli O157:H7 str. EC4115: 10 reactions and 22 genes.

- Acetate + ATP ⇌ Acetyl phosphate + ADP in the cytosol. Acetate kinase (EC 2.7.2.15, 2.7.2.1), encoded by tdcD [ECH74115_4428] or ackA [ECH74115_3436] or purT [ECH74115_2584]. Rhea 11354, 11355; KEGG R00315; MetaNetX MNXR95269.
- Acetyl-CoA + Phosphate ⇌ Acetyl phosphate + Coenzyme A in the cytosol. Phosphotransacetylase (EC 2.3.1.8), encoded by pta [ECH74115_3437] or pta2 [ECH74115_3679]. Rhea 19521, 19523; KEGG R00230; MetaNetX MNXR103319.
- Acetate + ATP + Coenzyme A → Acetyl-CoA + AMP + Diphosphate in the cytosol. Acetyl-CoA synthetase (EC 6.2.1.1), encoded by acsA [ECH74115_5574]. Rhea 23179, 23178; KEGG R00235; MetaNetX MNXR95413.
- Acetaldehyde + Coenzyme A + Nicotinamide adenine dinucleotide ⇌ Acetyl-CoA + H+ + Nicotinamide adenine dinucleotide - reduced in the cytosol. Acetaldehyde dehydrogenase (acetylating) (EC 1.2.1.10), encoded by mhpF [ECH74115_0426] or adhE [ECH74115_1725]. Rhea 23290, 23291; KEGG R00228; MetaNetX MNXR95210.
- Coenzyme A + 2 Flavodoxin semi oxidized + Pyruvate ⇌ Acetyl-CoA + CO2 + 2 Flavodoxin reduced + H+ in the cytosol. Pyruvate synthase, encoded by (fldA [ECH74115_0779] and ydbK [ECH74115_1998]) or (fldB [ECH74115_4186] and ydbK [ECH74115_1998]). MetaNetX MNXR103064.
- Ethanol + Nicotinamide adenine dinucleotide ⇌ Acetaldehyde + H+ + Nicotinamide adenine dinucleotide - reduced in the cytosol. Alcohol dehydrogenase (ethanol) (EC 1.1.1.71, 1.1.1.1), encoded by ECH74115_2090 or adhE [ECH74115_1725] or adhC [ECH74115_0431]. Rhea 25292, 25290; KEGG R00754; MetaNetX MNXR95725.
- D-Lactate + Nicotinamide adenine dinucleotide ⇌ H+ + Nicotinamide adenine dinucleotide - reduced + Pyruvate in the cytosol. D-lactate dehydrogenase (EC 1.1.1.28), encoded by dld [ECH74115_3259] or idhA [ECH74115_2002]. Rhea 16370, 16371; KEGG R00704; MetaNetX MNXR101037.
- Coenzyme A + Pyruvate → Acetyl-CoA + Formate in the cytosol. Pyruvate formate lyase (EC 2.3.1.54), encoded by (pflA [ECH74115_1063] and pflB2 [ECH74115_1064]) or (pflA [ECH74115_1063] and pflB1 [ECH74115_4427]) or (ECH74115_5411 and ECH74115_5412) or ((pflA [ECH74115_1063] and pflB2 [ECH74115_1064]) and grcA [ECH74115_3816]). Rhea 11847, 11845; KEGG R00212; MetaNetX MNXR102514.
- Coenzyme A + Flavodoxin (oxidized) - obsolete + H+ + Pyruvate → Acetyl-CoA + CO2 + Flavodoxin (reduced) - obsolete in the cytosol. Pyruvate flavodoxin oxidoreductase (EC 1.2.7.-, 1.2.7.1), encoded by (fldA [ECH74115_0779] and ydbK [ECH74115_1998]) or (fldB [ECH74115_4186] and ydbK [ECH74115_1998]). KEGG R10866; MetaNetX MNXR102515.
- H+ + Oxaloacetate → CO2 + Pyruvate in the cytosol. Oxaloacetate decarboxylase (EC 4.1.1.3, 1.1.1.38, 1.1.1.40), encoded by eda [ECH74115_2585]. Rhea 15641, 15642; KEGG R00217; MetaNetX MNXR102097.

Genes: mhpF, adhE, tdcD, ackA, purT, acsA, ECH74115_2090, adhC, dld, idhA, eda, pflA, pflB2, pflB1, ECH74115_5411, ECH74115_5412, grcA, fldA, ydbK, fldB, pta, pta2

Subsystem: Pyruvate Metabolism